Biotransformation rule bt0029: organoHalide -> RH (EAWAG-BBD)

Aerobic Likelihood: Unlikely
EAWAG-BBD Reaction(s):
- 2-Bromomaleylacetate ([O-]C(=O)CC(=O)\C=C(\Br)C([O-])=O) + NADH => Maleylacetate ([O-]C(=O)CC(=O)\C=C/C([O-])=O) + Br- + NAD+; catalysed by maleylacetate reductase (EC 1.3.1.32); reference: Vollmer MD, Stadler-Fritzsche K, Schlomann M. Arch Microbiol (1993) 159(2): 182-8.
- Carbon Tetrachloride (ClC(Cl)(Cl)Cl) + 2e- + 2H+ => Chloroform (ClC(Cl)Cl) + HCl; catalysed by carbon tetrachloride reductive dehalogenase (EC 1.97.1.-); reference: Lee CH, Lewis TA, Paszczynski A, Crawford RL. Biochem Biophys Res Commun (1999) 261(3): 562-6.
- 2-Chloro-5-methylmaleylacetate (CC(C([O-])=O)C(=O)\C=C(\Cl)C([O-])=O) + NADH => 5-Methylmaleylacetate (CC(C([O-])=O)C(=O)\C=C/C([O-])=O) + NAD+ + Cl-; catalysed by maleylacetate reductase (EC 1.3.1.32); reference: Kaschabek SR, Reineke W. J Bacteriol (1995) 177(2): 320-5.
- 2-Chloro-N-isopropylacetanilide (CC(C)N(C(=O)CCl)c1ccccc1) + H+ + 2e- => N-Isopropylacetanilide (CC(C)N(C(C)=O)c1ccccc1) + Cl-; catalysed by 2-chloro-N-isopropylacetanilide reductive dehalogenase (EC 1.97.1.-); reference: Martin M, Mengs G, Allende JL, Fernandez J, Alonso R, Ferrer E. Appl Environ Microbiol (1999) 65(2): 802-6.
- 2-Chlorobenzoate ([O-]C(=O)c1ccccc1Cl) + H+ + 2e- => Benzoate ([O-]C(=O)c1ccccc1) + Cl-; catalysed by 2-chlorobenzoate reductive dehalogenase (EC 1.97.1.-); reference: Holtze MS, Sorensen SR, Sorensen J, Aamand J. Environ Pollut (2008) 154(2): 155-68.
- Chloroform (ClC(Cl)Cl) + 2e- + H+ => Dichloromethane (ClCCl) + HCl; catalysed by chloroform reductive dehalogenase (EC 1.97.1.-); reference: Lee CH, Lewis TA, Paszczynski A, Crawford RL. Biochem Biophys Res Commun (1999) 261(3): 562-6.
- Chlorohydroquinone (Oc1ccc(O)c(Cl)c1) + 2H+ + 2e- => Hydroquinone (Oc1ccc(O)cc1) + HCl; catalysed by 2,5-dichlorohydroquinone reductive dechlorinase (EC 1.97.1.-); reference: Miyauchi K, Suh SK, Nagata Y, Takagi M. J Bacteriol (1998) 180(6): 1354-9.
- 2-Chloromaleylacetate ([O-]C(=O)CC(=O)\C=C(\Cl)C([O-])=O) + NADH => Maleylacetate ([O-]C(=O)CC(=O)\C=C/C([O-])=O) + NAD+ + Cl-; catalysed by maleylacetate reductase (EC 1.3.1.32); reference: Vollmer MD, Stadler-Fritzsche K, Schlomann M. Arch Microbiol (1993) 159(2): 182-8.
- 3,3'-Dibromobisphenol A (CC(C)(c1ccc(O)c(Br)c1)c1ccc(O)c(Br)c1) + 2H+ + 2e- => 3-Monobromobisphenol A (CC(C)(c1ccc(O)cc1)c1ccc(O)c(Br)c1) + HBr; catalysed by 3,3'-dibromobisphenol A reductive dehalogenase (EC 1.97.1.-); reference: Ronen Z, Abeliovich A. Appl Environ Microbiol (2000) 66(6): 2372-7.
- 1,1-Dichloro-2,2-bis(4'-chlorophenyl)ethylene (DDE) (ClC(Cl)=C(c1ccc(Cl)cc1)c1ccc(Cl)cc1) + H+ + 2e- => 1-Chloro-2,2-bis(4'-chlorophenyl)ethylene (DDMU) (ClC=C(c1ccc(Cl)cc1)c1ccc(Cl)cc1) + Cl-; catalysed by DDE reductive dehalogenase (EC 1.97.1.-); reference: Quensen JF 3rd, Mueller SA, Jain MK, Tiedje JM. Science (1998) 280(5364): 722-4.
- 2,4-Dichloroaniline (Nc1ccc(Cl)cc1Cl) + 2H+ + 2e- => 4-Chloroaniline (Nc1ccc(Cl)cc1) + HCl; catalysed by 2,4-dichloroaniline reductive dehalogenase (EC 1.97.1.-); reference: Struijs J, Rogers JE. Appl Environ Microbiol (1989) 55(10): 2527-31.
- 2,6-Dichlorobenzamide (NC(=O)c1c(Cl)cccc1Cl) + H+ + 2e- => 2-Chlorobenzamide (NC(=O)c1ccccc1Cl) + Cl-; catalysed by 2,6-dichlorobenzamide reductive dehalogenase (EC 1.97.1.-); reference: Holtze MS, Hansen HC, Juhler RK, Sorensen J, Aamand J. Environ Pollut (2007) 148(1): 343-51.
- 1,4-Dichlorobenzene (Clc1ccc(Cl)cc1) + 2H++ 2e- => Chlorobenzene (Clc1ccccc1) + HCl; catalysed by 1,4-dichlorobenzene reductive dehalogenase (EC 1.97.1.-); reference: Middeldorp, P. J. M., Jaspers, M., Zehnder, A. J. B., & Schraa, G. (1996). Environmental Science and Technology, 30, 2345-2349.
- 2,6-Dichlorobenzoate ([O-]C(=O)c1c(Cl)cccc1Cl) + H+ + 2e- => 2-Chlorobenzoate ([O-]C(=O)c1ccccc1Cl) + Cl-; catalysed by 2,6-dichlorobenzoate reductive dehalogenase (EC 1.97.1.-); reference: Holtze MS, Sorensen SR, Sorensen J, Aamand J. Environ Pollut (2008) 154(2): 155-68.
- 2,4-Dichlorobenzoyl-CoA (CC(C)(COP(O)(=O)OP(O)(=O)OC[C@H]1O[C@H]([C@H](O)[C@@H]1OP(O)(O)=O)n1cnc2c(N)ncnc12)[C@@H](O)C(=O)NCCC(=O)NCCSC(=O)c1ccc(Cl)cc1Cl) + NADPH => 4-Chlorobenzoyl-CoA (CC(C)(COP(O)(=O)OP(O)(=O)OCC1OC(C(O)C1OP(O)(O)=O)n1cnc2c(N)ncnc12)C(O)C(=O)NCCC(=O)NCCSC(=O)c1ccc(Cl)cc1) + NADP+ + Cl-; catalysed by 2,4-dichlorobenzoyl-CoA reductase (EC 1.3.1.63); reference: Romanov V, Hausinger RP. J Bacteriol (1996) 178(9): 2656-61.
- 1,1-Dichloroethane (CC(Cl)Cl) + 2H+ + 2e- => Chloroethane (CCCl) + HCl; catalysed by 1,1-dichloroethane reductive dehalogenase (EC 1.97.1.-); reference: de Best, J. H., Hage, A., Doddema, H. J., Janssen, D. B., & Harder, W. (1999). Appl. Environ. Microbiol, 51, 277-283.
- cis-1,2-Dichloroethene (Cl\C=C/Cl) + 2H+ + 2e- => Vinyl chloride (ClC=C) + HCl; catalysed by 1,2-dichloroethene reductive dehalogenase (EC 1.97.1.-); reference: Maymo-Gatell X, Chien Y, Gossett JM, Zinder SH. Science (1997) 276(5318): 1568-71.
- trans-1,2-Dichloroethene (Cl\C=C\Cl) + 2H+ + 2e- => Vinyl chloride (ClC=C) + HCl; catalysed by 1,2-dichloroethene reductive dehalogenase (EC 1.97.1.-); reference: Maymo-Gatell X, Chien Y, Gossett JM, Zinder SH. Science (1997) 276(5318): 1568-71.
- 2,5-Dichlorohydroquinone (Oc1cc(Cl)c(O)cc1Cl) + 2H+ + 2e- => Chlorohydroquinone (Oc1ccc(O)c(Cl)c1) + HCl; catalysed by 2,5-dichlorohydroquinone reductive dechlorinase (EC 1.97.1.-); reference: Miyauchi K, Suh SK, Nagata Y, Takagi M. J Bacteriol (1998) 180(6): 1354-9.
- Dichloromethane (ClCCl) + 2e- + 2H+ => Methyl chloride (CCl) + HCl; catalysed by dichloromethane reductive dehalogenase (EC 1.97.1.-); reference: Lee CH, Lewis TA, Paszczynski A, Crawford RL. Biochem Biophys Res Commun (1999) 261(3): 562-6.
- 2,4-Dichlorophenoxyacetic acid ([O-]C(=O)COc1ccc(Cl)cc1Cl) + H+ + 2e- => 4-Chlorophenoxyacetate ([O-]C(=O)COc1ccc(Cl)cc1) + Cl-; catalysed by 2,4-dichlorophenoxyacetate reductive dehalogenase (EC 1.97.1.-); reference: Balajee S, Mahadevan A. Xenobiotica (1990) 20(6): 607-17.
- Methyl chloride (CCl) + 2e- + 2H+ => Methane (C) + HCl; catalysed by methyl chloride reductive dehalogenase (EC 1.97.1.-); reference: Lee CH, Lewis TA, Paszczynski A, Crawford RL. Biochem Biophys Res Commun (1999) 261(3): 562-6.
- 3-Monobromobisphenol A (CC(C)(c1ccc(O)cc1)c1ccc(O)c(Br)c1) + 2H+ + 2e- => Bisphenol A (CC(C)(c1ccc(O)cc1)c1ccc(O)cc1) + HBr; catalysed by 3-monobromobisphenol A reductive dehalogenase (EC 1.97.1.-); reference: Ronen Z, Abeliovich A. Appl Environ Microbiol (2000) 66(6): 2372-7.
- 3,3',5,5'-Tetrabromobisphenol A (CC(C)(c1cc(Br)c(O)c(Br)c1)c1cc(Br)c(O)c(Br)c1) + 2H+ + 2e- => 3,3',5-Tribromobisphenol A (CC(C)(c1ccc(O)c(Br)c1)c1cc(Br)c(O)c(Br)c1) + HBr; catalysed by 3,3',5,5'-tetrabromobisphenol A reductive dehalogenase (EC 1.97.1.-); reference: Ronen Z, Abeliovich A. Appl Environ Microbiol (2000) 66(6): 2372-7.
- Tetrachloroethene (ClC(Cl)=C(Cl)Cl) + 2H+ + 2e- => 1,1,2-Trichloroethylene (ClC=C(Cl)Cl) + HCl; catalysed by tetrachloroethene reductive dehalogenase (EC 1.97.1.8); reference: Neumann A, Wohlfarth G, Diekert G. J Biol Chem (1996) 271(28): 16515-9.
- 2,3,5,6-Tetrachlorohydroquinone (TeCH) (Oc1c(Cl)c(Cl)c(O)c(Cl)c1Cl) + 2GSH => 2,3,6-Trichlorohydroquinone (TrCH) (Oc1cc(Cl)c(O)c(Cl)c1Cl) + GSSG + HCl; catalysed by tetrachlorohydroquinone reductive dehalogenase (EC 1.8.99.-); reference: Orser CS, Dutton J, Lange C, Jablonski P, Xun L, Hargis M. J Bacteriol (1993) 175(9): 2640-4.
- 3,3',5-Tribromobisphenol A (CC(C)(c1ccc(O)c(Br)c1)c1cc(Br)c(O)c(Br)c1) + 2H+ + 2e- => 3,3'-Dibromobisphenol A (CC(C)(c1ccc(O)c(Br)c1)c1ccc(O)c(Br)c1) + HBr; catalysed by 3,3',5-tribromobisphenol A reductive dehalogenase (EC 1.97.1.-); reference: Arbeli Z, Ronen Z. Biodegradation (2003) 14(6): 385-95.
- 1,1,1-Trichloro-2,2-bis-(4'-chlorophenyl)ethane (DDT) (Clc1ccc(cc1)C(c1ccc(Cl)cc1)C(Cl)(Cl)Cl) + H+ + 2e- => 1,1-Dichloro-2,2-bis(4'-chlorophenyl)ethane (DDD) (ClC(Cl)C(c1ccc(Cl)cc1)c1ccc(Cl)cc1) + Cl-; catalysed by DDT reductive dehalogenase (EC 1.97.1.-); reference: Wedemeyer G. Appl Microbiol (1967) 15(3): 569-74.
- 1,2,4-Trichlorobenzene (Clc1ccc(Cl)c(Cl)c1) + 2H++ 2e- => 1,4-Dichlorobenzene (Clc1ccc(Cl)cc1) + HCl; catalysed by 1,2,4-trichlorobenzene reductive dehalogenase (EC 1.97.1.-); reference: Middeldorp, P. J. M., Jaspers, M., Zehnder, A. J. B., & Schraa, G. (1996). Environmental Science and Technology, 30, 2345-2349.
- 1,1,1-Trichloroethane (CC(Cl)(Cl)Cl) + 2H+ + 2e- => 1,1-Dichloroethane (CC(Cl)Cl) + HCl; catalysed by 1,1,1-trichloroethane reductive dehalogenase (EC 1.97.1.-); reference: Egli, C., Scholtz, R., Cook, A. M., & Leisinger, T. (1987). FEMS Microbiol. Lett., 43, 257-261.
- 1,1,2-Trichloroethylene (ClC=C(Cl)Cl) + 2H+ + 2e- => cis-1,2-Dichloroethene (Cl\C=C/Cl) + HCl; catalysed by tetrachloroethene reductive dehalogenase (EC 1.97.1.8); reference: Maymo-Gatell X, Chien Y, Gossett JM, Zinder SH. Science (1997) 276(5318): 1568-71.
- 1,1,2-Trichloroethylene (ClC=C(Cl)Cl) + 2H+ + 2e- => trans-1,2-Dichloroethene (Cl\C=C\Cl) + HCl; catalysed by tetrachloroethene reductive dehalogenase (EC 1.97.1.8); reference: Maymo-Gatell X, Chien Y, Gossett JM, Zinder SH. Science (1997) 276(5318): 1568-71.
- 1,1,2-Trichloroethylene (ClC=C(Cl)Cl) + 6H+ + 6e- => Ethylene (C=C) + 3HCl; catalysed by tetrachloroethene reductive dehalogenase (EC 1.97.1.8); reference: Magnuson JK, Stern RV, Gossett JM, Zinder SH, Burris DR. Appl Environ Microbiol (1998) 64(4): 1270-5.
- 2,3,6-Trichlorohydroquinone (TrCH) (Oc1cc(Cl)c(O)c(Cl)c1Cl) + 2GSH => 2,6-Dichlorohydroquinone (DiCH) (Oc1cc(Cl)c(O)c(Cl)c1) + GSSG + HCl; catalysed by tetrachlorohydroquinone reductive dehalogenase (EC 1.8.99.-); reference: Orser CS, Dutton J, Lange C, Jablonski P, Xun L, Hargis M. J Bacteriol (1993) 175(9): 2640-4.
- Vinyl chloride (ClC=C) + 2H+ + 2e- => Ethylene (C=C) + HCl; catalysed by vinyl chloride reductive dehalogenase (EC 1.97.1.-); reference: Maymo-Gatell X, Chien Y, Gossett JM, Zinder SH. Science (1997) 276(5318): 1568-71.
Comments:
Reductive dehalogenation. This rule does not handle fluorinated compounds.
Similarities:
bt0022: Halomethyl derivative --> 1-Methylalcohol derivative
Enzymes whose known reactions match this rule in silico (enviLink): iodide peroxidase (EC 1.11.1.8); 2,4-dichlorobenzoyl-CoA reductase (EC 1.21.1.2); tetrachloroethene reductive dehalogenase (EC 1.21.99.5); maleylacetate reductase (EC 1.3.1.32); tetrachlorohydroquinone reductive dehalogenase (EC 1.8.99.-);  (EC 1.97.1.-).